Plata2010_P_falciparum_iTH366 (BioModels MODEL1007060000): AminoAcids GluMetabolism
Organism: Plasmodium falciparum
14 reactions and 13 genes.

1. glutamate dehydrogenase (NADP+), EC 1.4.1.4
   L Glutamate + H2O_H2O + NADP+ <=> 2 Oxoglutarate + H_H + Nicotinamide adenine dinucleotide phosphate reduced + Ammonium_H4N  (apicoplast)
   Genes: PF14_0286

2. aspartate_transaminase, EC 2.6.1.1
   2 Oxoglutarate + L Aspartate <=> L Glutamate + Oxaloacetate_C4H2O5  (mitochondria)
   Genes: PFB0200c

3. Glutamine-tRNA_ligase, EC 6.1.1.18
   ATP_C10H12N5O13P3 + L Glutamine + tRNA Gln R => AMP_C10H12N5O7P + L Glutaminyl tRNA Gln + Diphosphate_HO7P2  (cytosol)
   Genes: PF13_0170

4. glutamate synthase (NADH), EC 1.4.1.14
   2 Oxoglutarate + L Glutamine + H_H + Nicotinamide adenine dinucleotide reduced => 2 L Glutamate + NAD+  (cytosol)
   Genes: PF14_0334

5. Glutamate-tRNA_ligase, EC 6.1.1.17
   ATP_C10H12N5O13P3 + L Glutamate + tRNA Glu R => AMP_C10H12N5O7P + L Glutamyl tRNA Glu + Diphosphate_HO7P2  (cytosol)
   Genes: (MAL13P1_281) or (PF13_0170) or (PF13_0257)

6. Glutamate-ammonia_ligase, EC 6.3.1.2
   ATP_C10H12N5O13P3 + L Glutamate + Ammonium_H4N => ADP_C10H12N5O10P2 + L Glutamine + H_H + Phosphate_HO4P  (cytosol)
   Genes: PFI1110w

7. glutamine-fructose-6-phosphate transaminase (isomerizing), EC 2.6.1.16
   D Fructose 6 phosphate + L Glutamine => D Glucosamine 6 phosphate + L Glutamate  (cytosol)
   Genes: PF10_0245

8. glutamate_dehydrogenase, EC 1.4.1.2
   L Glutamate + H2O_H2O + NAD+ => 2 Oxoglutarate + H_H + Nicotinamide adenine dinucleotide reduced + Ammonium_H4N  (cytosol)
   Genes: PF08_0132

9. glutamate dehydrogenase (NADP+), EC 1.4.1.4
   L Glutamate + H2O_H2O + NADP+ <=> 2 Oxoglutarate + H_H + Nicotinamide adenine dinucleotide phosphate reduced + Ammonium_H4N  (cytosol)
   Genes: PF14_0164

10. aspartate_transaminase, EC 2.6.1.1
   2 Oxoglutarate + L Aspartate <=> L Glutamate + Oxaloacetate_C4H2O5  (cytosol)
   Genes: PFB0200c

11. Glutamate-cysteine_ligase, EC 6.3.2.2
   ATP_C10H12N5O13P3 + L Cysteine + L Glutamate => ADP_C10H12N5O10P2 + gamma L Glutamyl L cysteine + H_H + Phosphate_HO4P  (cytosol)
   Genes: PFI0925w

12. Carbamoyl-phosphate synthase (ammonia), EC 6.3.4.16
   2 ATP_C10H12N5O13P3 + Bicarbonate_CHO3 + Ammonium_H4N => 2 ADP_C10H12N5O10P2 + Carbamoyl phosphate + 2 H_H + Phosphate_HO4P  (cytosol)
   Genes: PF13_0044

13. GMP synthase (glutamine-hydrolysing), EC 6.3.5.2
   ATP_C10H12N5O13P3 + L Glutamine + H2O_H2O + Xanthosine 5 phosphate => AMP_C10H12N5O7P + L Glutamate + GMP_C10H12N5O8P + 2 H_H + Diphosphate_HO7P2  (cytosol)
   Genes: PF10_0123

14. Carbamoyl-phosphate synthase (glutamine-hydrolysing), EC 6.3.5.5
   2 ATP_C10H12N5O13P3 + L Glutamine + H2O_H2O + Bicarbonate_CHO3 => 2 ADP_C10H12N5O10P2 + Carbamoyl phosphate + L Glutamate + 2 H_H + Phosphate_HO4P  (cytosol)
   Genes: PF13_0044